Reaction: C-terminal-gamma-L-glutamyl-L-2-aminoadipate semialdehyde group + L-glutamate = C-terminal-gamma-L-glutamyl-L-lysine group + 2-oxoglutarate
Not balanced or not checked.

The same reaction in each source database:
- KEGG: LysW-gamma-L-alpha-aminoadipate 6-semialdehyde + L-Glutamate <=> LysW-gamma-L-lysine + 2-Oxoglutarate
- MetaCyc: an [amino-group carrier protein]-C-terminal-[gamma-(L-lysyl)-L-glutamate] + 2-oxoglutarate <=> an [amino-group carrier protein]-C-terminal-[N-(1-carboxy-5-oxopentyl)-L-glutamine] + L-glutamate
- ModelSEED: L-Glutamate + LysW-gamma-L-alpha-aminoadipate 6-semialdehyde = 2-Oxoglutarate + LysW-gamma-L-lysine

Names: LysW-gamma-L-lysine:2-oxoglutarate 6-aminotransferase; R09778; [amino group carrier protein]-gamma-(L-lysyl)-L-glutamate aminotransferase
EC numbers: 2.6.1.-; 2.6.1.118 ([amino group carrier protein]-gamma-(L-lysyl)-L-glutamate aminotransferase); 2.6.1.ah
Source identifiers: KEGG R09778, MetaCyc RXN-5184, ModelSEED rxn16620
MetaNetX MNXR113182
